S1a-S2a:*-C8y:C1b-C1b
KEGG reaction class RC02645 (atom-type changes at the reaction centre, the different atoms and the matched atoms)

## Substrate-product pairs
* L-Cysteine / Cysteinyldopa
* Acetylcysteine / Grixazone B

## Reactions
* Dopaquinone + L-Cysteine <=> Cysteinyldopa (R08848)
* 2 3-Amino-4-hydroxybenzoate + Acetylcysteine + 2 Oxygen <=> Grixazone B + 4 H2O + CO2 (R10720)

## Orthologs
* grixazone synthase / o-aminophenol oxidase [EC:1.10.3.15 1.10.3.4] (K20204)
